A drug

## Properties
- Formula: C6518H10008N1724O2032S38
- Exact mass: 146160.2177
- Mol weight: 146250.07
- Type: Peptide Monoclonal antibody
- Sequence: (A chain) QVQLQQWGAG LLKPSETLSL TCAVYGGSFS GYYWSWIRQP PGKGLEWIGE INHSGSTNYN PSLKSRVTIS VDTSKNQFSL KLSSVTAADT AVYYCARGYY DILTGYYYYF DYWGQGTLVT VSSASTKGPS VFPLAPCSRS TSESTAALGC LVKDYFPEPV TVSWNSGALT SGVHTFPAVL QSSGLYSLSS VVTVPSSSLG TKTYTCNVDH KPSNTKVDKR VESKYGPPCP PCPAPEFLGG PSVFLFPPKP KDTLMISRTP EVTCVVVDVS QEDPEVQFNW YVDGVEVHNA KTKPREEQFN STYRVVSVLT VLHQDWLNGK EYKCKVSNKG LPSSIEKTIS KAKGQPREPQ VYTLPPSQEE MTKNQVSLTC LVKGFYPSDI AVEWESNGQP ENNYKTTPPV LDSDGSFFLY SRLTVDKSRW QEGNVFSCSV MHEALHNHYT QKSLSLSLGK (B chain) EIVLTQSPAT LSLSPGERAT LSCRASQSVS RYLAWYQQKP GQAPRLLIYD ASNRATGIPA RFSGSGSGTD STLTISSLEP EDFAVYYCQQ RSNWPRTFGQ GTKVEIKRTV AAPSVFIFPP SDEQLKSGTA SVVCLLNNFY PREAKVQWKV DNALQSGNSQ ESVTEQDSKD STYSLSNTLT LSKADYEKHK VYACEVTHQG LSSPVTKSFN RGEC (Disulfide bridge: A22-A95, A137-B214, A150-206, A229-A'229, A232-A'232, A264-A324, A370-A428, A'22-A'95, A'137-B'214, A'150-A'206, A'264-A'324, A'370-A'428, B23-B88, B134-B194, B'23-B'88, B'134-B'194)

## Efficacy
- Antineoplastic

## Targets
- TNFSF13B (BAFF, CD257)

## Pathways of the targets
- Cytokine-cytokine receptor interaction (hsa04060)

Name of this drug: Tabalumab (USAN)
KEGG drug D10083
Also called: Tabalumab (genetical recombination) (JAN)

## Classification
- Target-based classification of drugs > Cytokines and receptors > Cytokines > Tumor necrosis factors > TNFSF13B (BAFF, CD257)

## Comment
- Autoimmune diseases and B cell malignancies

## Cross-references
- PubChem: 135626802
